Pathway figure: The proposed XoxF-CBB pathway for methanol metabolism in Bradyrhizobium and Sinorhizobium
Paper: XoxF and the Calvin-Benson cycle mediate lanthanide-dependent growth on methanol in Bradyrhizobium and Sinorhizobium. Charlotte R. Mineo, et al. Appl Environ Microbiol. 2025 Nov;91(11). PMC12628762, F1
Text mining of the figure suggests these Homo sapiens genes: GFPT1, ATP8A2, DECR1, ADH5, ALDH1L1

Caption: Schematic overview of the proposed XoxF-CBB pathway for methanol metabolism in Bradyrhizobium and Sinorhizobium. La3+ is transported into the cell and complexes with apo-XoxF. XoxF (pink) oxidizes methanol to formaldehyde in the periplasm. Formaldehyde is oxidized to formate in the cytoplasm by the multi-step GSH-linked oxidation pathway (brown). Formate is oxidized to CO2 by an NAD+-dependent formate dehydrogenase (red). CO2 can be assimilated via the Calvin-Benson cycle (green). For clarity, only the most relevant steps of the CBB cycle are depicted. Dashed lines represent hypothesized steps based on similarity with other systems. Solid lines show experimentally supported steps from this study. XoxF, lanthanide-dependent methanol dehydrogenase; Gfa, glutathione-dependent formaldehyde activating enzyme; FrmA, S-(hydroxymethyl)glutathione dehydrogenase; FrmB, S-formylglutathione hydrolase; FDH, NAD+-dependent formate dehydrogenase; 3PGA, 3-phosphoglycerate; G3P, glyceraldehyde-3-phosphate; RuBP, ribulose 1,5-bisphosphate. Created in https://BioRender.com
